Biomass and maintenance functions in Clostridium ljungdahlii DSM 13528
Subsystem of iHN637, a genome-scale metabolic model of Clostridium ljungdahlii DSM 13528. It holds 2 reactions.

1. Clostridium ljungdahlii biomass objective function (iAF1xxx) - WT - with 46.666 GAM estimate
   0.000223 10-Formyltetrahydrofolate [cytosol] + 0.000223 5-Methyltetrahydrofolate [cytosol] + 0.000279 Acetyl-CoA [cytosol] + 0.000223 Adenosylcobalamin [cytosol] + 0.385133 L-Alanine [cytosol] + 0.000223 S-Adenosyl-L-methionine [cytosol] + 0.221767 L-Arginine [cytosol] + 0.180728 L-Asparagine [cytosol] + 0.180728 L-Aspartate [cytosol] + 46.719 ATP [cytosol] + 2e-06 Biotin [cytosol] + 0.005098 Calcium [cytosol] + 0.000223 Chorismate [cytosol] + 0.005098 Chloride [cytosol] + 0.002669 Cardiolipin (tetratetradecanoyl, n-C14:0) [cytosol] + 0.008057 Cardiolipin (tetrahexadecanoyl, n-C16:0) [cytosol] + 0.011798 Cardiolipin (tetrahexadec-9-enoyl, n-C16:1) [cytosol] + 0.000471 Cardiolipin (tetraoctadec-11-enoyl, n-C18:1) [cytosol] + 0.000167 CoA [cytosol] + 2.5e-05 Co2+ [cytosol] + 0.040484 CTP [cytosol] + 0.000694 Copper [cytosol] + 0.068661 L-Cysteine [cytosol] + 0.029167 DATP [cytosol] + 0.013104 DCTP [cytosol] + 0.013104 DGTP [cytosol] + 0.029167 DTTP [cytosol] + 0.000223 FAD [cytosol] + 0.013822 Fe2+ [cytosol] + 0.197302 L-Glutamine [cytosol] + 0.197302 L-Glutamate [cytosol] + 0.459319 Glycine [cytosol] + 0.065225 GTP [cytosol] + 42.656 H2O [cytosol] + 0.071028 L-Histidine [cytosol] + 0.217821 L-Isoleucine [cytosol] + 0.191179 Potassium [cytosol] + 0.337781 L-Leucine [cytosol] + 0.257282 L-Lysine [cytosol] + 3.1e-05 Malonyl CoA [cytosol] + 0.115224 L-Methionine [cytosol] + 0.008496 Magnesium [cytosol] + 0.000223 5,10-Methylenetetrahydrofolate [cytosol] + 0.000677 Manganese [cytosol] + 7e-06 Molybdate [cytosol] + 0.006457 Two linked disacharide tetrapeptide murein units (uncrosslinked, middle of chain) [extracellular space] + 0.006538 Two disacharide linked murein units, tetrapeptide corsslinked tetrapeptide (A2pm->D-ala) (middle of chain) [extracellular space] + 0.000807 Three disacharide linked murein units (tetrapeptide crosslinked tetrapeptide (A2pm->D-ala) & tetrapeptide corsslinked tetrapeptide (A2pm->D-ala)) (middle of chain) [extracellular space] + 0.001787 NAD+ [cytosol] + 4.5e-05 NADH [cytosol] + 0.000112 NADP+ [cytosol] + 0.000335 NADPH [cytosol] + 0.012745 Ammonium [cytosol] + 0.000316 Nickel [cytosol] + 0.040045 Phosphatidylethanolamine (ditetradecanoyl, n-C14:0) [cytosol] + 0.120861 Phosphatidylethanolamine (dihexadecanoyl, n-C16:0) [cytosol] + 0.176979 Phosphatidylethanolamine (dihexadec-9enoyl, n-C16:1) [cytosol] + 0.00707 Phosphatidylethanolamine (dioctadec-11-enoyl, n-C18:1) [cytosol] + 0.00961 Phosphatidylglycerol (ditetradecanoyl, n-C14:0) [cytosol] + 0.029005 Phosphatidylglycerol (dihexadecanoyl, n-C16:0) [cytosol] + 0.042474 Phosphatidylglycerol (dihexadec-9-enoyl, n-C16:1) [cytosol] + 0.001696 Phosphatidylglycerol (dioctadec-11-enoyl, n-C18:1) [cytosol] + 0.1389 L-Phenylalanine [cytosol] + 0.165733 L-Proline [cytosol] + 0.000223 Pyridoxal 5'-phosphate [cytosol] + 0.000223 Riboflavin [cytosol] + 0.161787 L-Serine [cytosol] + 0.004248 Sulfate [cytosol] + 0.015433 Glycerol teichoic acid (n=25), unlinked, D-ala (specific CL) [cytosol] + 0.000223 5,6,7,8-Tetrahydrofolate [cytosol] + 0.000223 Thiamine diphosphate [cytosol] + 0.190199 L-Threonine [cytosol] + 0.042617 L-Tryptophan [cytosol] + 0.103386 L-Tyrosine [cytosol] + 5.5e-05 Undecaprenyl diphosphate [cytosol] + 0.043698 UTP [cytosol] + 0.317261 L-Valine [cytosol] + 0.000333 Zinc [cytosol] → 46.666 ADP [cytosol] + 46.666 H+ [cytosol] + 46.6618 Phosphate [cytosol] + 0.286968 Diphosphate [cytosol]

2. ATP maintenance requirement, EC 3.6.1.5, 3.6.3.34, 3.6.3.20, 3.6.3.53, 3.6.3.8, 3.6.3.32, 3.6.4.12, 3.6.3.48, 3.6.3.40, 3.6.3.9, 3.6.3.23, 3.6.3.22, 3.6.3.54, 3.6.3.1, 3.6.1.8, 3.6.3.29, 3.6.3.17, 3.6.3.50, 3.6.3.39, 3.6.3.19, 3.6.3.4, 3.6.3.35, 3.6.3.16, 3.6.4.4, 3.6.3.37, 3.6.4.8, 3.6.3.31, 3.6.3.6, 3.6.4.5, 3.6.3.52, 3.6.3.2, 3.6.3.14, 3.6.3.51, 3.6.3.25, 3.6.3.38, 3.6.3.33, 3.6.3.43, 3.6.4.10, 3.6.4.13, 3.6.3.3, 3.6.3.10, 3.6.3.24, 3.6.3.44, 3.6.3.15, 3.6.3.5, 3.6.1.3, 3.6.1.15, 3.6.4.2, 3.6.4.3, 3.6.3.42, 3.6.3.11, 3.6.3.28, 3.6.3.30, 3.6.4.1, 3.6.4.11, 3.6.3.47, 3.6.4.6, 3.6.3.36, 3.6.3.21, 3.6.3.12, 3.6.3.18, 3.6.3.26, 3.6.3.27, 3.6.3.7, 3.6.4.9, 3.6.4.7, 3.6.3.46, 3.6.3.41, 3.6.3.49
   ATP + H2O → ADP + H+ + Phosphate  (cytosol)